MNXR102227: Orotic acid transport inout via proton symporter

Reaction: PMF (MNXM01) [side 1] + orotate (MNXM235) [side 1] = PMF (MNXM01) [side 2] + orotate (MNXM235) [side 2]
Mass and charge balanced. Transport between compartments.
Compounds:
- PMF (MNXM01; mnx:PMF), H, charge 1, SMILES [H+]
- orotate (MNXM235; chebi:30839), C5H3N2O4, charge -1, SMILES O=C1C=C(C(=O)[O-])NC(=O)N1

The same reaction in each source database:
- BiGG OROATP (Orotic acid transport inout via proton symporter): H+ [cytosol] + Orotate C5H3N2O4 [cytosol] = H+ [extracellular] + Orotate C5H3N2O4 [extracellular]
- ModelSEED rxn10978 (OROATP; OROTt2): H+ [outside] + Orotate [outside] = H+ [inside] + Orotate [inside]
- VMH OROte: h [extracellular] + Orotate [extracellular] => h [cytosol] + Orotate [cytosol]
